Ligand: methylergonovine
Type: synthetic organic, approved drug

Targets:
- 5-ht1e receptor [HTR1E] (antagonist; pKi 7.0-7.2; human; PMID 8380639, 15110837)
- 5-HT1F receptor [HTR1F] (antagonist; pKi 7.5; human; PMID 8380639)
- 5-HT2A receptor [HTR2A] (agonist, full agonist; pKi 9.4; human; PMID 15322733)
- 5-HT2A receptor [Htr2a] (agonist, full agonist; pKi 7.9; rat; PMID 11104741)
- 5-HT2B receptor [HTR2B] (agonist, partial agonist; pKi 9.3; human; PMID 15322733, 11104741)
- 5-HT2C receptor [HTR2C] (agonist, full agonist; pKi 8.3; human; PMID 15322733)
- 5-HT2C receptor [Htr2c] (agonist, full agonist; pKi 7.9; rat; PMID 11104741)